Organism: Bos taurus
Source: miRTarBase
Content: experimentally tested microRNA to target interactions; genes are those of the organism named

Repressed targets with strong evidence (1):
- PRKG1 (protein kinase cGMP-dependent 1): Immunocytochemistry, Luciferase reporter assay, qRT-PCR, Western blot; PMID 25447536

microRNA: hsa-miR-20a-5p
